Pathway figure: Scopolamine rapidly increases mTORC1 signaling, synaptogenesis, and antidepressant behavioral responses
Paper: Scopolamine rapidly increases mTORC1 signaling, synaptogenesis, and antidepressant behavioral responses. Bhavya Voleti, et al. Biol Psychiatry. ;74(10):10.1016/j.biopsych.2013.04.025. PMC3773272, F5

Caption: Scopolamine rapidly increases the number, maturation, and function of spine synapses in pyramidal neurons in the medial PFC. This could occur via increased glutamate transmission, or a glutamate burst resulting in a long-term potentiation (LTP) like synaptogenic effect. The induction of glutamate could occur via blockade of muscarinic receptors located on GABAergic interneurons, acetylcholine (Ach) terminals, or even glutamate terminals. In addition, postsynaptic muscarinic receptors that couple to protein kinase C (PKC) can produce long-term depression (LTD), and blockade of these receptors could enhance the synaptogenic response to glutamate. Scopolamine also increases mTORC1-p70S6K (S6K) signaling resulting in increased translation of synaptic proteins, including AMPA receptors, which are required for the expansion and stabilization of spines. The antidepressant behavioral responses to scopolamine require activation of the mTORC1 pathway (demonstrated by blockade with rapamycin). The actions of ketamine, another rapid acting antidepressant, require BDNF-TrkB-Akt signaling, and we hypothesize that scopolamine-induction of mTORC1 signaling also requires release of this neurotrophic factor, although this has not yet been tested. The model also shows that depression relapse, as well as stress, are associated with a reduction in spine synapses, due to failure of synaptic homeostasis. This could result from genetic mutations or environmental factors such as sustained stress, and decreased expression of BDNF.
